Reaction: 13-Dihydrocarminomycin <-> Carminomycin (SABIO-RK)
Pathways: Biosynthesis of secondary metabolites; Biosynthesis of type II polyketide products
KEGG Reaction: R06692